Curated chemical-gene interactions, Comparative Toxicogenomics Database
Organism: Homo sapiens

Effects on cell and tissue processes:
- [Curcumin results in increased susceptibility to the compound] which results in increased positive regulation of autophagy, in Thyroid Gland, Cell Line, Tumor (PMID 37634662)

Compound: Iodine-131 (MeSH C000614965)
